3-hydroxypropanoate/4-hydroxybutanate cycle (MetaCyc pathway; reactions matched in BKMS-react)

- acetyl-CoA carboxylase (EC 6.4.1.2) [Homo sapiens ACACA, ACACB; Mus musculus Acaca, Acacb; Saccharomyces cerevisiae S288C ACC1, HFA1; Arabidopsis thaliana ACC1, ACC2]; propionyl-CoA carboxylase (EC 6.4.1.3) [Homo sapiens PCCA, PCCB; Mus musculus Pcca, Pccb; Bacillus subtilis subsp. subtilis str. 168 yqjD]: ATP + propanoyl-CoA + HCO3- + H+ = ADP + phosphate + (S)-methylmalonyl-CoA
   note: possibly two-step reaction (similar to R00742 or R04385+R04386); natural substrates
   ids: KEGG R01859; MetaCyc PROPIONYL-COA-CARBOXY-RXN; SABIO-RK 1929; BRENDA BR155
-  (EC 1.3.1); acrylyl-CoA reductase (NADPH) (EC 1.3.1.84) [Escherichia coli K-12 acuI]; acrylyl-CoA reductase (NADH) (EC 1.3.1.95): propanoyl-CoA + NADP+ = acryloyl-CoA + NADPH + H+
   note: natural substrates
   ids: KEGG R00919; MetaCyc RXN-9087; SABIO-RK 1239; BRENDA BR49115
- methylmalonyl-CoA epimerase (EC 5.1.99.1) [Homo sapiens MCEE; Mus musculus Mcee]: (R)-methylmalonyl-CoA = (S)-methylmalonyl-CoA
   note: natural substrates
   ids: KEGG R02765; MetaCyc METHYLMALONYL-COA-EPIM-RXN; SABIO-RK 2642; BRENDA BR204,BS970
- methylmalonyl-CoA mutase (EC 5.4.99.2) [Homo sapiens MMUT; Mus musculus Mmut; Escherichia coli K-12 scpA]; ethylmalonyl-CoA mutase (EC 5.4.99.63); 2-hydroxyisobutanoyl-CoA mutase (EC 5.4.99.64): (R)-methylmalonyl-CoA = succinyl-CoA
   note: natural substrates
   ids: KEGG R00833; MetaCyc METHYLMALONYL-COA-MUT-RXN; SABIO-RK 10453,1174; BRENDA BR249,BS380077,BS390473
- carbonic anhydrase (EC 4.2.1.1) [Homo sapiens CA12, CA13, CA14, CA1, CA2, CA3, CA4, CA5A, CA5B, CA6, CA7, CA9; Mus musculus Ca12, Ca13, Ca14, Ca15, Ca1, Ca2, Ca3, Ca4, Ca5a, Ca5b, Ca6, Ca7; Saccharomyces cerevisiae S288C NCE103; Escherichia coli K-12 can, cynT; Arabidopsis thaliana ACA1, ACA2, ACA3, ACA4, ACA5, ACA6, ACA7, ACA8, BCA1, BCA2, BCA3, BCA4; Bacillus subtilis subsp. subtilis str. 168 ytiB, yvdA]; monodehydroascorbate reductase (NADH) (EC 1.6.5.4) [Arabidopsis thaliana MDAR1, MDAR2, MDAR3, MDAR4, MDAR5]: H2CO3 = CO2 + H2O
   note: A zinc protein.; natural substrates
   ids: KEGG R00132; MetaCyc RXN0-5224; SABIO-RK 703; BRENDA BR3383
- acetyl-CoA C-myristoyltransferase (EC 2.3.1.155) [Homo sapiens SCP2, ACAA1; Mus musculus Scp2, Acaa1a, Acaa1b]; acetyl-CoA C-acyltransferase (EC 2.3.1.16) [Homo sapiens HADHB, SCP2, ACAA1, ACAA2; Mus musculus Hadhb, Scp2, Acaa1a, Acaa1b, Acaa2; Saccharomyces cerevisiae S288C POT1; Escherichia coli K-12 fadA, fadI; Arabidopsis thaliana KAT1, PED1, KAT5; Bacillus subtilis subsp. subtilis str. 168 fadA]; [acyl-carrier-protein] S-acetyltransferase (EC 2.3.1.38) [Homo sapiens FASN; Mus musculus Fasn; Saccharomyces cerevisiae S288C FAS1]; acetyl-CoA C-acetyltransferase (EC 2.3.1.9) [Homo sapiens ACAT2, ACAA1, ACAT1, ACAA2; Mus musculus Acat2, Acaa1a, Acaa1b, Acat1, Acaa2; Saccharomyces cerevisiae S288C ERG10; Escherichia coli K-12 atoB, yqeF; Arabidopsis thaliana ACCT1, ACCT2; Bacillus subtilis subsp. subtilis str. 168 mmgA]; hydroxymethylglutaryl-CoA reductase (NADPH) (EC 1.1.1.34) [Homo sapiens HMGCR; Mus musculus Hmgcr; Saccharomyces cerevisiae S288C HMG1, HMG2; Arabidopsis thaliana HMG1, HMG2]: 2 acetyl-CoA = CoA + acetoacetyl-CoA
   note: natural substrates
   ids: KEGG R00238; MetaCyc ACETYL-COA-ACETYLTRANSFER-RXN; SABIO-RK 531; BRENDA BR44092
- acetyl-CoA carboxytransferase (EC 2.1.3.15) [Escherichia coli K-12 accA, accD; Arabidopsis thaliana CAC3, accD; Bacillus subtilis subsp. subtilis str. 168 accA, accD]: acetyl-CoA + [carboxyl-carrier protein dimer]-N6-carboxybiotinyl-L-lysine = malonyl-CoA + [biotin carboxyl-carrier-protein dimer]-N6-biotinyl-L-lysine
   note: natural substrates, protein
   ids: MetaCyc RXN0-5055
- malonyl-CoA reductase (malonate semialdehyde-forming) (EC 1.2.1.75);  (EC 1.1.1); alcohol dehydrogenase (NADP+) (EC 1.1.1.2) [Homo sapiens AKR1A1, AKR7A3; Mus musculus Akr1a1; Saccharomyces cerevisiae S288C ADH6, ADH7, YPR1; Escherichia coli K-12 ahr, dkgA, dkgB, gpr, yahK, yeaE, yqhD]; serine 3-dehydrogenase (NADP+) (EC 1.1.1.276) [Escherichia coli K-12 ydfG]; 3-hydroxypropionate dehydrogenase (NADP+) (EC 1.1.1.298) [Escherichia coli K-12 rutE, ydfG]: 3-hydroxypropanoate + NADP+ = malonate semialdehyde + NADPH + H+
   note: natural substrates
   ids: KEGG R09289; MetaCyc RXN-8974; SABIO-RK 12224; BRENDA BR49111
- propionate-CoA ligase (EC 6.2.1.17) [Homo sapiens ACSS1, ACSS2, ACSM3, ACSS3; Mus musculus Acss1, Acss2, Acsm3, Acss3; Escherichia coli K-12 prpE]; 3-hydroxypropionyl-CoA synthase (EC 6.2.1.36); 4-hydroxybutyrate-CoA ligase (AMP-forming) (EC 6.2.1.40): 3-hydroxypropanoate + ATP + CoA = 3-hydroxypropanoyl-CoA + AMP + diphosphate
   note: 3-hydroxypropionyl-CoA synthetase; natural substrates
   ids: KEGG R09286; MetaCyc RXN-9086; BRENDA BR49558
- 3-hydroxypropionyl-CoA dehydratase (EC 4.2.1.116); short-chain-enoyl-CoA hydratase (EC 4.2.1.150); enoyl-CoA hydratase (EC 4.2.1.17) [Homo sapiens HADHA, ECHS1, EHHADH; Mus musculus Hadha, Echs1, Ehhadh; Escherichia coli K-12 fadB, fadJ, paaF; Arabidopsis thaliana AIM1, ECHIA, At4g16800, MFP2; Bacillus subtilis subsp. subtilis str. 168 fadB]; medium-chain acyl-CoA dehydrogenase (EC 1.3.8.7) [Homo sapiens ACAD9, ACADL, ACADM; Mus musculus Acad9, Acadl, Acadm; Escherichia coli K-12 fadE]: a short-chain (3S)-3-hydroxyacyl-CoA = a short-chain trans-2-enoyl-CoA + H2O
   note: natural substrates
   ids: KEGG R03026; MetaCyc RXN-11667,RXN-15014; SABIO-RK 2876; BRENDA BR51003
- 4-hydroxybutyrate-CoA ligase (AMP-forming) (EC 6.2.1.40): ATP + 4-hydroxybutanoate + CoA = AMP + diphosphate + 4-hydroxybutanoyl-CoA
   note: natural substrates
   ids: KEGG R09279; MetaCyc RXN-9092; BRENDA BR51010
-  (EC 1.1.1); glucuronate reductase (EC 1.1.1.19) [Homo sapiens AKR1A1; Mus musculus Akr1a1]; alcohol dehydrogenase (NADP+) (EC 1.1.1.2) [Homo sapiens AKR1A1, AKR7A3; Mus musculus Akr1a1; Saccharomyces cerevisiae S288C ADH6, ADH7, YPR1; Escherichia coli K-12 ahr, dkgA, dkgB, gpr, yahK, yeaE, yqhD]; glyoxylate reductase (EC 1.1.1.26) [Saccharomyces cerevisiae S288C GOR1]; 4-hydroxybutyrate dehydrogenase (EC 1.1.1.61) [Escherichia coli K-12 yihU]; glyoxylate reductase (NADP+) (EC 1.1.1.79) [Homo sapiens GRHPR; Mus musculus Grhpr; Saccharomyces cerevisiae S288C GOR1; Escherichia coli K-12 ghrA, ghrB; Arabidopsis thaliana GLYR1, GLYR2, HPR2, HPR3]; succinate semialdehyde reductase (NADPH) (EC 1.1.1.B47);  (EC 1.1.1.co): 4-hydroxybutanoate + NADP+ = succinate semialdehyde + NADPH + H+
   note: natural substrates
   ids: KEGG R09281; MetaCyc RXN-11002; SABIO-RK 10705; BRENDA BR51069
- 3-hydroxybutyryl-CoA dehydrogenase (EC 1.1.1.157) [Bacillus subtilis subsp. subtilis str. 168 mmgB]; 3-hydroxy-2-methylbutyryl-CoA dehydrogenase (EC 1.1.1.178) [Homo sapiens HSD17B10; Mus musculus Hsd17b10]; 3-hydroxyacyl-CoA dehydrogenase (EC 1.1.1.35) [Homo sapiens EHHADH, HSD17B10, HADH; Mus musculus Ehhadh, Hsd17b10, Hadh; Escherichia coli K-12 fadB, fadJ; Arabidopsis thaliana AIM1, MFP2; Bacillus subtilis subsp. subtilis str. 168 fadN]; acetoacetyl-CoA reductase (EC 1.1.1.36): (S)-3-hydroxybutyryl-CoA + NAD+ = acetoacetyl-CoA + NADH
   note: natural substrates
   ids: KEGG R01975; MetaCyc RXN-11662; SABIO-RK 2018; BRENDA BS188053
- biotin carboxylase (EC 6.3.4.14) [Saccharomyces cerevisiae S288C ACC1, HFA1; Escherichia coli K-12 accC; Arabidopsis thaliana ACC1, ACC2, CAC2; Bacillus subtilis subsp. subtilis str. 168 accC1, accC2]: [biotin carboxyl-carrier-protein dimer]-N6-biotinyl-L-lysine + hydrogencarbonate + ATP = phosphate + [carboxyl-carrier protein dimer]-N6-carboxybiotinyl-L-lysine + ADP + H+
   note: natural substrates, protein
   ids: MetaCyc BIOTIN-CARBOXYL-RXN
- malonate-semialdehyde dehydrogenase (acetylating) (EC 1.2.1.18); malonyl-CoA reductase (malonate semialdehyde-forming) (EC 1.2.1.75): malonate semialdehyde + CoA + NADP+ = malonyl-CoA + NADPH + H+
   note: natural substrates
   ids: KEGG R00740; MetaCyc RXN-8963; BRENDA BR49113
-  (EC 4.2.1); 3-hydroxypropionyl-CoA dehydratase (EC 4.2.1.116); enoyl-CoA hydratase (EC 4.2.1.17) [Homo sapiens HADHA, ECHS1, EHHADH; Mus musculus Hadha, Echs1, Ehhadh; Escherichia coli K-12 fadB, fadJ, paaF; Arabidopsis thaliana AIM1, ECHIA, At4g16800, MFP2; Bacillus subtilis subsp. subtilis str. 168 fadB]: 3-hydroxypropanoyl-CoA = acryloyl-CoA + H2O
   note: natural substrates
   ids: KEGG R03045; MetaCyc RXN-6383; SABIO-RK 2892; BRENDA BR49125
- 4-hydroxybutanoyl-CoA dehydratase (EC 4.2.1.120): 4-hydroxybutanoyl-CoA = (E)-but-2-enoyl-CoA + H2O
   note: natural substrates
   ids: MetaCyc RXN-8890; BRENDA BR49128
- malonyl-CoA reductase (malonate semialdehyde-forming) (EC 1.2.1.75); succinate-semialdehyde dehydrogenase (acylating) (EC 1.2.1.76): succinate semialdehyde + CoA + NADP+ = succinyl-CoA + NADPH + H+
   note: natural substrates
   ids: KEGG R09280; MetaCyc RXN-8891; BRENDA BR49114
Gene names in square brackets are Swiss-Prot proteins with that EC number.